Degradation of c-Fos in asynchronous cells and cells undergoing a G0/G1transition
c-Fos Proto-Oncoprotein Is Degraded by the Proteasome Independently of Its Own Ubiquitinylation In Vivo. Guillaume Bossis, et al. Mol Cell Biol. 2003 Oct;23(20):7425-7436. PMC230311, F7

Degradation of c-Fos in asynchronous cells and cells undergoing a G0/G1transition. c-Fos shows unusual properties with regard to its destruction. First, in spite of being a ubiquitinylatable protein in vivo, its prior ubiquitinylation is dispensable for proteasomal degradation. Second, it possesses at least two destabilizing elements which are used differently depending on the situation. One destabilizer (C-dest.) is located within the C-terminal part of the protein. It constitutes the only active destabilizer of c-Fos in asynchronous cells. It is also active during the G0/G1transition, although phosphorylation of serines 362 and 374 limits its activity. It does not necessitate an active ubiquitin pathway for functioning in asynchronous or in serum-stimulated cells. The other destabilizer (N-dest.) is located at the N terminus of the molecule. It is conditionally active during the G0/G1transition, and its activity is dependent on a functional ubiquitin cycle, presumably through ubiquitinylation of an upstream effector of c-Fos degradation. Discontinuous lines indicate that the precise limits of the N- and C-terminal destabilizers are not known. In G0/G1, c-Fos molecules are probably recognized via either the C or N terminus. Whether cooperation between N- and C-terminal destabilizers occurs after recognition for further processing of c-Fos by the proteasome cannot be ruled out. Discontinuous arrows indicate that upstream effectors are (N-terminal destabilizer-mediated degradation) or may be (C-terminal destabilizer-mediated degradation) involved in c-Fos being addressed to the proteasome.
